# thioredoxin:protein disulfide reductase
EC 1.8.4.16
Class: Oxidoreductases > Acting on a sulfur group of donors > With a disulfide as acceptor
Systematic name: thioredoxin:protein disulfide oxidoreductase (dithiol-forming)
Also called: dsbD (gene name); dipZ (gene name)

Reaction:
* a [protein] with reduced L-cysteine residues + thioredoxin disulfide = a [protein] carrying a disulfide bond + thioredoxin (overall reaction)
* (1a) a [thioredoxin:protein disulfide reductase] with reduced L-cysteine residues + thioredoxin disulfide = a [thioredoxin:protein disulfide reductase] carrying a disulfide bond + thioredoxin
* (1b) a [thioredoxin:protein disulfide reductase] carrying a disulfide bond + a [protein] with reduced L-cysteine residues = a [thioredoxin:protein disulfide reductase] with reduced L-cysteine residues + a [protein] carrying a disulfide bond

Substrates:
* [protein] with reduced L-cysteine residues; thioredoxin disulfide; [thioredoxin:protein disulfide reductase] with reduced L-cysteine residues; [thioredoxin:protein disulfide reductase] carrying a disulfide bond

Products:
* [protein] carrying a disulfide bond; thioredoxin; [thioredoxin:protein disulfide reductase] carrying a disulfide bond; [thioredoxin:protein disulfide reductase] with reduced L-cysteine residues

Comment:
* The DsbD protein is found in Gram-negative bacteria and transfers electrons from cytoplasmic thioredoxin to the periplasmic substrate proteins DsbC, DsbG and CcmG, reducing disulfide bonds in the target proteins to dithiols. NrdH redoxins, which are found in Gram-positive bacteria, catalyse a similar reaction.

Orthologs:
* thioredoxin:protein disulfide reductase (dsbD, dipZ, K04084): E. coli dsbD

History:
* EC 1.8.4.16 created 2019, modified 2023

References:
* Missiakas D et al. Identification and characterization of a new disulfide isomerase-like protein (DsbD) in Escherichia coli. EMBO J 14:3415-24 (1995) PMID:7628442
* Gordon EH et al. Escherichia coli DipZ: anatomy of a transmembrane protein disulphide reductase in which three pairs of cysteine residues, one in each of three domains, contribute  differentially to function. Mol Microbiol 35:1360-74 (2000) PMID:10760137
* Katzen F and Beckwith J. Transmembrane electron transfer by the membrane protein DsbD occurs via a disulfide bond cascade. Cell 103:769-79 (2000) PMID:11114333
* Goulding CW et al. Thiol-disulfide exchange in an immunoglobulin-like fold: structure of the N-terminal domain of DsbD. Biochemistry 41:6920-7 (2002) PMID:12033924
* Katzen F and Beckwith J. Role and location of the unusual redox-active cysteines in the hydrophobic domain of the transmembrane electron transporter DsbD. Proc Natl Acad Sci U S A 100:10471-6 (2003) PMID:12925743
* Rozhkova A and Glockshuber R. Thermodynamic aspects of DsbD-mediated electron transport. J Mol Biol 380:783-8 (2008) PMID:18571669
* Si MR et al. NrdH Redoxin enhances resistance to multiple oxidative stresses by acting as a peroxidase cofactor in Corynebacterium glutamicum. Appl Environ Microbiol 80:1750-62 (2014) PMID:24375145
